A drug

Properties:
Formula: C18H23NO5
Exact mass: 333.1576
Mol weight: 333.3789

Efficacy:
Antihypertensive, Angiotensin-converting enzyme inhibitor

Targets:
ACE (CD143)

Interactions:
Drug interaction

Class:
Cardiovascular agent
DG01925  Renin-angiotensin system inhibitor
DG01501  Angiotensin-converting enzyme inhibitor
DG03231  Antihypertensive
DG01501  Angiotensin-converting enzyme inhibitor

The drug described above: Pentopril (USAN/INN)
KEGG drug D03760

Classification:
Drug groups > Cardiovascular agent > DG01925  Renin-angiotensin system inhibitor > DG01501  Angiotensin-converting enzyme inhibitor
Drug groups > Cardiovascular agent > DG03231  Antihypertensive > DG01501  Angiotensin-converting enzyme inhibitor
Target-based classification of drugs > Enzymes > Hydrolases (EC3) > Peptidyl-dipeptidases > ACE (CD143)

Cross-references:
CAS: 82924-03-6
PubChem: 17397849
LigandBox: D03760
NIKKAJI: J33.162G
